MNXR201504: reaction in the MetaNetX namespace

Reaction: S-adenosyl-L-homocysteine (MNXM1102167) + 1,2-di-(9Z,12Z-octadecadienoyl)-sn-glycero-3-phospho-N-methylethanolamine (MNXM1376837) + H(+) (MNXM1) = S-adenosyl-L-methionine (MNXM1363767) + 1,2-di-(9Z,12Z-octadecadienoyl)-sn-glycero-3-phosphoethanolamine (MNXM32566)
Mass and charge balanced.
Compounds:
- S-adenosyl-L-homocysteine (MNXM1102167; chebi:57856), C14H20N6O5S, charge 0, SMILES NC1=NC=NC2=C1N=CN2[C@@H]1O[C@H](CSCC[C@H]([NH3+])C(=O)[O-])[C@@H](O)[C@H]1O
- 1,2-di-(9Z,12Z-octadecadienoyl)-sn-glycero-3-phospho-N-methylethanolamine (MNXM1376837; chebi:189848), C42H76NO8P, charge 0, SMILES CCCCC/C=C\C/C=C\CCCCCCCC(=O)OC[C@H](COP(=O)([O-])OCC[NH2+]C)OC(=O)CCCCCCC/C=C\C/C=C\CCCCC
- H(+) (MNXM1; mnx:PROTON), H, charge 1, SMILES [H+]
- S-adenosyl-L-methionine (MNXM1363767; chebi:59789), C15H23N6O5S, charge 1, SMILES C[S+](CC[C@H]([NH3+])C(=O)[O-])C[C@H]1O[C@@H](N2C=NC3=C2N=CN=C3N)[C@H](O)[C@@H]1O
- 1,2-di-(9Z,12Z-octadecadienoyl)-sn-glycero-3-phosphoethanolamine (MNXM32566; chebi:172403), C41H74NO8P, charge 0, SMILES CCCCC/C=C\C/C=C\CCCCCCCC(=O)OC[C@H](COP(=O)([O-])OCC[NH3+])OC(=O)CCCCCCC/C=C\C/C=C\CCCCC

The same reaction in each source database:
- Rhea 70739: 1,2-di-(9Z,12Z-octadecadienoyl)-sn-glycero-3-phosphoethanolamine + S-adenosyl-L-methionine = 1,2-di-(9Z,12Z-octadecadienoyl)-sn-glycero-3-phospho-N-methylethanolamine + S-adenosyl-L-homocysteine + H(+)
